MNXR194915: phosphoenolpyruvate--glycerone phosphotransferase

Reaction: DhaK (MNXM1137279) + dihydroxyacetone (MNXM460) + compound 0044262 (MNXM506280) = Enzyme-ligand complex (MNXM162296)
Not balanced or not checked.
Compounds:
- DhaK (MNXM1137279; sabiorkM:31602)
- dihydroxyacetone (MNXM460; chebi:16016), C3H6O3, charge 0, SMILES O=C(CO)CO
- compound 0044262 (MNXM506280; envipathM:650babc9-9d68-4b73-9332-11972ca26f7b/compound/f1d9908c-c666-4c2d-a962-2159c4e8821a), C3H5ClO2, charge 0, SMILES O=C(CO)CCl
- Enzyme-ligand complex (MNXM162296; sabiorkM:29030)
EC numbers: 2.7.1.121 (phosphoenolpyruvate--glycerone phosphotransferase)

The same reaction in each source database:
- SABIO-RK 15476: Dihydroxyacetone + DhaK + 1-Chloro-3-hydroxyacetone = Enzyme-ligand complex
